MNXR171458: [histone H3]-trimethyl-L-lysine(4) demethylase

Reaction: N(6),N(6),N(6)-trimethyl-L-lysyl(4)-[histone H3] (MNXM1091099) + 3 2-oxoglutarate (MNXM1368744) + 3 O2 (MNXM735438) = L-lysyl(4)-[histone H3] (MNXM1091108) + 3 formaldehyde (MNXM1364673) + 3 CO2 (MNXM13) + 3 succinate (MNXM25)
Not balanced or not checked.
EC numbers: 1.14.11.67 ([histone H3]-trimethyl-L-lysine(4) demethylase)

The same reaction in each source database:
- Rhea 60208: N(6),N(6),N(6)-trimethyl-L-lysyl(4)-[histone H3] + 3 2-oxoglutarate + 3 O2 = L-lysyl(4)-[histone H3] + 3 formaldehyde + 3 succinate + 3 CO2
